A compound

Properties:
  Formula: C9H9ClNO2SR

Reactions:
  this compound + FADH2 + Oxygen <=> (S)-3-Chloro-4,5-dihydroxy-beta-phenylalanyl-[pcp] + FAD + H2O (R10731, EC 1.14.14.15)
  (S)-beta-Tyrosyl-[pcp] + FADH2 + Cl- + Oxygen + H+ <=> this compound + FAD + 2 H2O (R11368, EC 1.14.19.-)

Pathways:
  Biosynthesis of enediyne antibiotics (map01059)
  Metabolic pathways (map01100)
  Biosynthesis of secondary metabolites (map01110)

Modules:
  C-1027 beta-amino acid moiety biosynthesis, tyrosine => 3-chloro-4,5-dihydroxy-beta-phenylalanyl-PCP (M00827)

Name of this compound: (S)-3-Chloro-beta-tyrosyl-[pcp]
KEGG compound C20810
Also called: (3S)-3-Amino-3-(3-chloro-4-hydroxyphenyl)propanoyl-[peptidyl-carrier protein]

Comment:
  Generic compound in reaction hierarchy
  R = PCP (peptidyl-carrier protein)

Cross-references:
  PubChem: 254741277
